Organism: Solidesulfovibrio magneticus (strain ATCC 700980 / DSM 13731 / RS-1) (Desulfovibrio magneticus)

Sub-pathway: L-histidine from 5-phospho-alpha-D-ribose 1-diphosphate
Step 1 of 9: ATP phosphoribosyltransferase, gene hisG (DMR_00640), UniProt C4XTP0, EC 2.4.2.17
  1-(5-phospho-beta-D-ribosyl)-ATP + diphosphate = 5-phospho-alpha-D-ribose 1-diphosphate + ATP [RHEA:18473]
  Cofactors: Mg(2+)
  Regulation: Feedback inhibited by histidine.
  Location: Cytoplasm
  Evidence for the pathway: by sequence model
Step 4 of 9: 1-(5-phosphoribosyl)-5-[(5-phosphoribosylamino)methylideneamino] imidazole-4-carboxamide isomerase, gene hisA (DMR_22350), UniProt C4XSN4, EC 5.3.1.16
  1-(5-phospho-beta-D-ribosyl)-5-[(5-phospho-beta-D-ribosylamino)methylideneamino]imidazole-4-carboxamide = 5-[(5-phospho-1-deoxy-D-ribulos-1-ylimino)methylamino]-1-(5-phospho-beta-D-ribosyl)imidazole-4-carboxamide [RHEA:15469]
  Location: Cytoplasm
  Evidence for the pathway: by sequence model
Step 5 of 9: Imidazole glycerol phosphate synthase subunit HisF, gene hisF (DMR_21040), UniProt C4XS73, EC 4.3.2.10
  5-[(5-phospho-1-deoxy-D-ribulos-1-ylimino)methylamino]-1-(5-phospho-beta-D-ribosyl)imidazole-4-carboxamide + L-glutamine = D-erythro-1-(imidazol-4-yl)glycerol 3-phosphate + 5-amino-1-(5-phospho-beta-D-ribosyl)imidazole-4-carboxamide + L-glutamate + H(+) [RHEA:24793]
  Location: Cytoplasm
  Evidence for the pathway: by sequence model
Step 6 of 9: Imidazoleglycerol-phosphate dehydratase, gene hisB (DMR_22370), UniProt C4XSN6, EC 4.2.1.19
  D-erythro-1-(imidazol-4-yl)glycerol 3-phosphate = 3-(imidazol-4-yl)-2-oxopropyl phosphate + H2O [RHEA:11040]
  Location: Cytoplasm
  Evidence for the pathway: by sequence model

Pathway: L-histidine biosynthesis (amino-acid biosynthesis) in Solidesulfovibrio magneticus (strain ATCC 700980 / DSM 13731 / RS-1) (Desulfovibrio magneticus).
